EC 1.1.5.B3: quinone dependent L-lactate dehydrogenase (BRENDA)
Synonyms: LldD, PQQ-dependent lactate dehydrogenase, PQQ-LDH, quinone-dependent L-lactate dehydrogenase

Stansen, C.; Uy, D.; Delaunay, S.; Eggeling, L.; Goergen, J.-L.; Wendisch, V.F. Characterization of a Corynebacterium glutamicum lactate utilization operon induced during temperature-triggered glutamate production (2005), Appl. Environ. Microbiol., 71, 5920-5928.
Organisms: Corynebacterium glutamicum
Protein: strain ATCC 13032, gene lldD
Substrates and products: L-lactate + oxidized 2,6-dichlorophenol indophenol -> pyruvate + reduced 2,6-dichlorophenol indophenol (stereospecific for L-lactate)
Cofactors: 2,6-dichlorophenol indophenol; quinone (dependent on)
Activators (+): the enzyme expression is induced by a temperature shift and by growth on L-lactate
KM: 0.51 mM for L-lactate (pH 7.5, 30°C)
Specific activity: 0.003 µmol/min/mg (wild-type strain ATCC 13032, without L-lactate); 0.23 µmol/min/mg (wild-type strain ATCC 13032, with L-lactate)
Variants: disruption of the ldhD-NCgl2816 operon results in loss of the ability to utilize L-lactate as sole carbon source, the ability can be restored by expression of gene ldhD, overview
pH optimum: 7.5 (assay at)
Temperature optimum: 30 °C (assay at)
Cloning: gene ldhD, DNA microarray expression analysis, gene ldhD acts in an operon with the permease gene NCgl2816
Names used: LldD; quinone-dependent L-lactate dehydrogenase

Treu, B.L.; Minteer, S.D. Isolation and purification of PQQ-dependent lactate dehydrogenase from Gluconobacter and use for direct electron transfer at carbon and gold electrodes (2008), Bioelectrochemistry, 74, 73-77.
Organisms: Gluconobacter oxydans, Gluconobacter sp., Gluconobacter sp. DSM 3504 / ATCC 15163
Protein: ATCC 621 [Gluconobacter oxydans]; strain 33 [Gluconobacter sp., Gluconobacter sp. DSM 3504 / ATCC 15163]
Substrates and products: L-lactate + 2,6-dichlorophenol indophenol -> pyruvate + reduced 2,6-dichlorophenol indophenol (reduction of the acceptor 2,6-dichlorophenol indophenol is mediated by phenazine methosulfate) [Gluconobacter oxydans, Gluconobacter sp., Gluconobacter sp. DSM 3504 / ATCC 15163]
Cofactors: 2,6-dichlorophenol indophenol [Gluconobacter oxydans, Gluconobacter sp.]; phenazine methosulfate (mediates reduction of 2,6-dichlorophenol-indophenol) [Gluconobacter oxydans, Gluconobacter sp.]; pyrroloquinoline quinone (dependent on) [Gluconobacter oxydans, Gluconobacter sp.]
Variants: bioanode fabrication using the partially purified enzyme immobilized on a membrane, usage of carbon fiber paper, overview [Gluconobacter sp.]
pH optimum: 7.3 (assay at) [Gluconobacter oxydans, Gluconobacter sp.]
Temperature optimum: 37 °C (assay at) [Gluconobacter oxydans, Gluconobacter sp.]
Purification: native enzyme from membranes by solubilization with Triton X-100 and anion exchange chromatography [Gluconobacter sp.]
Application: biotechnology (the PQQ-dependent lactate dehydrogenase from Gluconobacter is capable of direct electron transfer at carbon and gold electrodes, which makes it useful for application in biosensors or biofuel cells, overview) [Gluconobacter oxydans, Gluconobacter sp.]
Names used: PQQ-dependent lactate dehydrogenase [Gluconobacter oxydans, Gluconobacter sp.]; PQQ-LDH [Gluconobacter oxydans, Gluconobacter sp.]

Georgi, T.; Engels, V.; Wendisch, V.F. Regulation of L-lactate utilization by the FadR-type regulator LldR of Corynebacterium glutamicum (2008), J. Bacteriol., 190, 963-971.
Organisms: Corynebacterium glutamicum
Protein: gene lldD
Natural substrates and products: L-lactate + oxidized 2,6-dichlorophenolindophenol -> pyruvate + reduced 2,6-dichlorophenolindophenol
Cofactors: 2,6-dichlorophenolindophenol; quinone (dependent on)
Inhibitors (-): the enzyme expression is supressed/regulated by the FadR-type regulator LldR, encoded by NCgl2814, binds to the upstream region of NCgl2816-lldD, L-lactate prevents binding of LldRHis to the NCgl2816-lldD promoter region
Specific activity: 0.14 µmol/min/mg (wild-type strain, cell extract)
Variants: overexpression of the regulator gene lldR results in strongly reduced NCgl2816-lldD mRNA levels and strongly reduced LldD activity, and as a consequence, in a severe growth defect was observed in cells grown on L-lactate as the sole carbon and energy source, but not in cells grown on glucose, ribose, or acetate. Deletion of lldR has no effect on growth on these carbon sources but results in high NCgl2816-lldD mRNA levels and high LldD activity in the presence and absence of L-lactate, overview
pH optimum: 7.5 (assay at)
Temperature optimum: 30 °C (assay at)
Names used: LldD; quinone-dependent L-lactate dehydrogenase